MNXR166996: reaction in the MetaNetX namespace

Reaction: 15-methylhexadecasphing-4-enine (MNXM57784) + phosphate (MNXM9) = 15-methylhexadecasphing-4-enine 1-phosphate (MNXM97055) + H2O (WATER)
Mass and charge balanced.
Compounds:
- 15-methylhexadecasphing-4-enine (MNXM57784; chebi:70771), C17H36NO2, charge 1, SMILES CC(C)CCCCCCCCC/C=C/[C@@H](O)[C@@H]([NH3+])CO
- phosphate (MNXM9; chebi:43474), HO4P, charge -2, SMILES [H]OP(=O)([O-])[O-]
- 15-methylhexadecasphing-4-enine 1-phosphate (MNXM97055; chebi:70991), C17H35NO5P, charge -1, SMILES CC(C)CCCCCCCCC/C=C/[C@@H](O)[C@@H]([NH3+])COP(=O)([O-])[O-]
- H2O (WATER; mnx:WATER), H2O, charge 0, SMILES [H]O[H]

The same reaction in each source database:
- Rhea 34723: 15-methylhexadecasphing-4-enine 1-phosphate + H2O = 15-methylhexadecasphing-4-enine + phosphate
